# Probable Xaa-Pro aminopeptidase PEPP (gene PEPP, UniProt C5G874, HMDBP14102); also called Aminoacylproline aminopeptidase, Prolidase

Organism: Blastomyces dermatitidis ER-3
EC: 3.4.11.9
Specific function: Catalyzes the removal of a penultimate prolyl residue from the N-termini of peptides.
Domains: AMP_N (PF05195), Peptidase_M24 (PF00557)

## Associated metabolites
Prolyl; Tripeptide

## Gene Ontology
Molecular function: manganese ion binding; metalloaminopeptidase activity

## References
PMID 26439490